Organism: Mycobacterium avium (strain 104)

Member: tRNA (guanine-N(7)-)-methyltransferase, gene trmB (MAV_4966), UniProt A0QME9, EC 2.1.1.33
  guanosine(46) in tRNA + S-adenosyl-L-methionine = N(7)-methylguanosine(46) in tRNA + S-adenosyl-L-homocysteine [RHEA:42708]
  Evidence for the pathway: by sequence model

Pathway: N(7)-methylguanine-tRNA biosynthesis (trna modification) in Mycobacterium avium (strain 104).
